EC 2.3.1.314: phytol O-acyltransferase

Reaction catalysed:
- phytol + a fatty acyl-CoA = a fatty acid phytyl ester + CoA
Other names: phytyl ester synthase
Comments:
- The enzyme is found in plant chloroplasts and cyanobacteria.
- The plant enzyme can also employ acyl carrier proteins and galactolipids as acyl donors, while the enzyme from the cyanobacterium Synechocystis sp. PCC 6803 only uses acyl-CoAs.
- The enzyme also catalyzes the activity of EC 2.3.1.20.
Class: Transferases (EC 2.-.-.-) > Acyltransferases (EC 2.3.-.-) > Transferring groups other than amino-acyl groups (EC 2.3.1.-)
Rhea reactions: phytol + a fatty acyl-CoA = a fatty acid phytyl ester + CoA (RHEA:68128)
Pathways recorded on its proteins:
- Glycerolipid metabolism; triacylglycerol biosynthesis (2)

Swiss-Prot proteins (4 in 3 organisms):
- Arabidopsis thaliana (Mouse-ear cress): PES1 (Q9ZVN2), PES2 (Q9LW26)
- Picosynechococcus sp. (strain ATCC 27264 / PCC 7002 / PR-6) (Agmenellum quadruplicatum): plsC (P0DYI0)
- Synechocystis sp. (strain ATCC 27184 / PCC 6803 / Kazusa): dgat (P73931)
